# TBX22
Type: protein
Organism: Homo sapiens
Identifier: Q9Y458
Protein name: T-box transcription factor TBX22

Curated causal relations that act on it:
- ETS1 (Protein C-ets-1) increases the expression of TBX22 by transcriptional regulation.
  Evidence (PMID 25373698; Homo sapiens, HEK-293 cell): TBX22 is an X-linked gene, which encodes a T-box-containing transcription factor. Loss-of-function mutation in the X-linked TBX22 promoter disrupts an ETS-1 binding site and leads to cleft palate. We first link the transcription factor ETS-1 to TBX22 pathway during embryonic palatogenesis.